Possible Homo sapiens genes, matched automatically to the figure's text: LINC00210, APC, GSK3B, CTNNB1, CTCF, CTNNBIP1

Caption: Schematic of the activation of Wnt/β-catenin signaling by different oncogenic lncRNAs in liver cancer. Degradation and activating complexes are the two main targets for regulating β-catenin, whereas some lncRNAs may directly regulate β-catenin to influence tumorigenesis.
Paper: The roles of Wnt/β-catenin signaling pathway related lncRNAs in cancer. Xiao-Yi Hu, et al. Int J Biol Sci. 2018;14(14):2003-2011. PMC6299370, F1
Pathway figure: The activation of Wnt/Beta-catenin signaling by different oncogenic lncRNAs in liver cancer
